50S ribosomal protein L5 (rplE, PA4251)

Organism: Pseudomonas aeruginosa PAO1
Location: Cytoplasmic
General function: cellular protein metabolic process, translation
Specific function: structural constituent of ribosome

Gene Ontology
Component: ribosome; intracellular
Function: structural constituent of ribosome
Process: cellular protein metabolic process; translation